Candidate Homo sapiens genes, from OCR of the figure and alias matching: PAM, LRIT1, SHCBP1, PTPRF, LYST, GTS

Caption: Schematic representation of the polyphenol biosynthetic pathway, with the main classes of polyphenols. PAL, phenylalanine ammonia lyase; C4H, cinnamic acid 4-hydroxylase; C3H, p-coumarate 3-hydroxylase; HCT, hydroxycinnamoyl CoA shikimate/quinate hydroxycinnamoyl transferase; HQT, hydroxycinnamoyl CoA quinate hydroxycinnamoyl transferase; 4CL, 4-coumarate coA ligase; CHS, chalcone synthase; CHI, chalcone isomerase; FNS, flavone synthase; F3H, flavanone 3-hydroxylase; FLS, flavonol synthase; DFR, dihydroflavonol reductase; LAR, leucoanthocyanidin reductase; ANS, anthocyanidin synthase; ANR, anthocyanidin reductase; GTs, glycosyltransferases
Paper: Polyphenols in Cereals: State of the Art of Available Information and Its Potential Use in Epidemiological Studies. Donatella Bianca Maria Ficco, et al. Nutrients. 2024 Jul;16(13). PMC11243113, F1
Pathway figure: Polyphenol biosynthetic pathway, with the main classes of polyphenols
